# ADAMTS18
Organism: Homo sapiens
Identifier: Q8TE60
Protein name: A disintegrin and metalloproteinase with thrombospondin motifs 18

Regulation collected from pathway and interaction resources:
1. AR (Androgen receptor) regulates transcription of ADAMTS18 [HTRIdb; PMID 20610535]
2. Small molecules without a cited paper, each acts on ADAMTS18: 216239 [CancerDrugsDB]

Intercellular roles and location: ecm, ecm regulator, extracellular, receptor, secreted, secreted enzyme, secreted peptidase